MNXR205691: reaction in the MetaNetX namespace

Reaction: Protein-L-Arginine + H2O = L-arginine
Not balanced or not checked.
Compounds:
- Protein-L-Arginine (MNXM1563713; vmhM:M00197), C7H13N5O2*2, charge 0, SMILES [*]NC(=O)[C@H](CCCN/C(N)=N/[H])NC([*])=O
- H2O (WATER; mnx:WATER), H2O, charge 0, SMILES [H]O[H]
- L-arginine (MNXM739527; chebi:32682), C6H15N4O2, charge 1, SMILES NC(=[NH2+])NCCC[C@H]([NH3+])C(=O)[O-]

The same reaction in each source database:
- VMH HMR_7621: L-arginine => Water + h + Protein-L-Arginine
